Biotransformation rule bt0394: Thioamide S,S-dioxide derivative -> Nitrile (EAWAG-BBD)

Aerobic Likelihood: Very likely
EAWAG-BBD Reaction(s):
Not found